Pathway figure: Synthesis Pathway for the Thioxo-quinazolinone Trifluoroacetate Building Blocks 11–14
Paper: PMC8279417
